Curated chemical-gene interactions, Comparative Toxicogenomics Database
Organism: Rattus norvegicus

Effects on cell and tissue processes:
- [Diazepam affects xenobiotic catabolic process] which results in increased abundance of the compound, in Plasma (PMID 27641627)

Compound: O,N-didesmethyltramadol (MeSH C527977)
